ATP9B (Homo sapiens): relations recorded in Comparative Toxicogenomics Database
This database curates links between chemicals and genes. Its gene-to-gene pairs are inferred by rule, often only because both genes are linked to the same chemical, so the cited papers may not show a direct effect.

ATP9B has its state changed by AQP7 [PMID 11972053, 32406909]; AQP9 [PMID 11972053, 19341753, 32406909]; AS3MT [PMID 28537708, 32406909]; CTSL [PMID 23968587, 32406909]; GSTO1 [PMID 16930657, 32406909]; PNP [PMID 12928150, 19248796, 32406909]; SLCO1B1 [PMID 16479312, 32406909].
ATP9B is affected by 4,4'-sulfonyldiphenol [PMID 31601247]; Aflatoxin B2 alpha [PMID 30157460]; Arsenic [PMID 25304211]; CGP 52608 [PMID 28238834]; Resveratrol [PMID 25888808]; aflatoxin B1 [PMID 27153756, 30157460]; arsenite(3-) [PMID 32406909]; benzo[a]pyrene [PMID 20064835, 26238291]; benzo[a]pyrene diol epoxide I [PMID 26238291]; bisphenol A [PMID 22574217, 25181051, 30816183, 32528016, 34947998, 36232920]; cadmium atom [PMID 35301059]; cyclosporin A [PMID 27989131]; formaldehyde [PMID 23649840]; hexamethylene diisocyanate [PMID 25445006]; methylmercury chloride [PMID 28001369]; sarin [PMID 19522546]; testosterone [PMID 33359661]; uranium atom [PMID 15672453]; valproic acid [PMID 29154799].
ATP9B is in a complex with G3BP1; RORA.